Variant: CSF3 mutation
KEGG variant 1440v1, Homo sapiens
Type: Loss of function
Gene: CSF3  granulocyte colony-stimulating factor isoform a precursor

## Variations
  mutations; OmimVar: 138970

## Networks
  JAK-STAT signaling (nt06518)

## Diseases
  Neutropenic disorders (H00100)

## References
  Khouj E et al. Human 'knockouts' of CSF3 display severe congenital neutropenia. Br J Haematol 203:477-480 (2023) PMID:37612131
